MNXR156333: 2-Hydroxyphenylacetate

Reaction: (2-hydroxyphenyl)acetate [side 1] = (2-hydroxyphenyl)acetate [side 2]
Mass and charge balanced. Transport between compartments.
Compounds:
- (2-hydroxyphenyl)acetate (MNXM2160; chebi:62423), C8H7O3, charge -1, SMILES O=C([O-])CC1=CC=CC=C1O

The same reaction in each source database:
- BiGG EX_2hyoxplac_e (2-Hydroxyphenylacetate): 2-Hydroxyphenylacetate [model boundary] = 2-Hydroxyphenylacetate [extracellular]
- VMH 2HYOXPLACtex: 2-Hydroxyphenylacetate [extracellular] => 2-Hydroxyphenylacetate [periplasm]
